A drug

Properties
  Formula: CaH2O2
  Exact mass: 73.9681
  Mol weight: 74.09

Efficacy
  Astringent

The drug described above: Calcium hydroxide (JP18/USP)
KEGG drug D01083
Also called: Calkyl (TN)

Classification
  Therapeutic category of drugs in Japan > 2  Agents affecting individual organs > 26  Epidermides > 264  Analgesics, anti-itchings, astringents, anti-inflammatory agents > 2649  Others
  Risk category of Japanese OTC drugs > Third-class OTC drugs > Inorganic and organic chemicals > Calcium hydroxide
  Drugs listed in the Japanese Pharmacopoeia > Chemicals

Comment
  Same as: C12277
  Therapeutic category: 2649
  Product: D01083<JP>
  Product (mixture): D04856<JP>

Cross-references
  CAS: 1305-62-0
  PubChem: 7848146
  NIKKAJI: J43.728J
